MNXR203615: reaction in the MetaNetX namespace

Reaction: S-adenosyl-L-homocysteine + 5-hydroxy-4-(hydroxymethyl)-7-methoxy-6-methylphthalide + H(+) = S-adenosyl-L-methionine + 5,7-dihydroxy-4-(hydroxymethyl)-6-methylphthalide
Mass and charge balanced.

The same reaction in each source database:
- Rhea 82671: 5,7-dihydroxy-4-(hydroxymethyl)-6-methylphthalide + S-adenosyl-L-methionine = 5-hydroxy-4-(hydroxymethyl)-7-methoxy-6-methylphthalide + S-adenosyl-L-homocysteine + H(+)
